(Gal)1 (GlcNAc)3 (Man)5 (Neu5Ac)1 (Asn)1
KEGG glycan G11406

## Properties
  Mass: 1873.7 (Asn)
  Composition: (Gal)1 (GlcNAc)3 (Man)5 (Neu5Ac)1 (Asn)1

## Cross-references
  CCSD
  GlyTouCan: G04576KS
  JCGGDB: JCGG-STR029770

## References
  Fukuda MN et al. Incomplete synthesis of N-glycans in congenital dyserythropoietic anemia type II caused by a defect in the gene encoding alpha-mannosidase II. Proc Natl Acad Sci U S A 87:7443-7 (1990) PMID:2217175
  Dell A et al. Structural analysis of the oligosaccharides derived from glycodelin, a human glycoprotein with potent immunosuppressive and contraceptive activities. J Biol Chem 270:24116-26 (1995) PMID:7592613
